RHEA:68524: (2Z,6Z)-farnesyl diphosphate = beta-bisabolene + diphosphate

Left side:
- (2Z,6Z)-farnesyl diphosphate [2-cis,6-cis-farnesyl diphosphate(3−)]: CHEBI:60374; formula C15H25O7P2, charge -3; SMILES CC(C)=CCC/C(C)=C\CC/C(C)=C\COP(=O)([O-])OP(=O)([O-])[O-]
Right side:
- beta-bisabolene [β-bisabolene]: CHEBI:49249; formula C15H24, charge 0; SMILES C=C(CCC=C(C)C)C1CC=C(C)CC1
- diphosphate [diphosphate(3−)]: CHEBI:33019; formula HO7P2, charge -3; SMILES O=P([O-])([O-])OP(=O)([O-])O
Reaction SMILES (left to right): CC(C)=CCC/C(C)=C\CC/C(C)=C\COP(=O)([O-])OP(=O)([O-])[O-]>>C=C(CCC=C(C)C)C1CC=C(C)CC1.O=P([O-])([O-])OP(=O)([O-])O
Status: approved, chemically balanced.

Enzymes curated in Swiss-Prot (6 proteins, 2 organisms):
- Solanum habrochaites (Wild tomato) (Lycopersicon hirsutum): TPS12, Sesquiterpene synthase 12 (G8H5M8; physiological direction left-to-right; experimental; PMID:21818683); TPS17, Terpene synthase 17 (G8H5N0; physiological direction left-to-right; experimental; PMID:21818683); TPS14b, Sesquiterpene synthase 14b (G8H5N1; physiological direction left-to-right; experimental; PMID:21818683)
- Solanum lycopersicum (Tomato) (Lycopersicon esculentum): TPS12, Sesquiterpene synthase 12 (D5KXD2; physiological direction left-to-right; experimental; PMID:21818683); TPS17, Terpene synthase 17 (G5CV52; physiological direction left-to-right; experimental; PMID:21818683); TPS14, Sesquiterpene synthase 14 (G5CV54; physiological direction left-to-right; experimental; PMID:21813655)

Literature: PMID:21818683, PMID:26936952, PMID:38470919
